CPD-19308 (cpd37039) in ModelSEED biochemistry

formula C79H131N2O28P4R, charge -4; SMILES *C[C@H](O)[C@H](O)[C@H](O)COP(=O)([O-])OC[C@@H](O)COP(=O)([O-])O[C@H]1[C@H](O)[C@H](NC(C)=O)[C@H](OC2[C@@H](CO)O[C@H](OP(=O)([O-])OP(=O)([O-])OC/C=C(/C)CC/C=C(/C)CC/C=C(/C)CC/C=C(/C)CC/C=C(/C)CC/C=C(/C)CC/C=C(/C)CC/C=C(/C)CC/C=C(\C)CC/C=C(\C)CCC=C(C)C)[C@H](NC(C)=O)[C@H]2O)O[C@@H]1CO

Synonyms: (Rib-ol-P)n-Rib-ol-P-Gro-P-ManNAc-GlcNAc-PP-undecaprenol; 4-O-[(1-D-ribitylphospho)n-(1-D-ribitylphospho)-(2R)-1-glycerophospho]-N-acetyl-beta-D-mannosaminyl-(1->4)-N-acetyl-alpha-D-glucosaminyl-diphospho-ditrans,octacis-undecaprenol

MetaCyc CPD-19308

Formed in:
- CDP-ribitol + 4-O-[1-D-ribitylphospho-(2R)-1-glycerophospho]-N-acetyl-beta-D-mannosaminyl-(1->4)-N-acetyl-alpha-D-glucosaminyl-diphospho-ditrans,octacis-undecaprenol <=> CMP + H+ + CPD-19308 (rxn43572, EC 2.7.8.47)
Consumed in:
- UDP-glucose + CPD-19308 <=> UDP + H+ + CPD-19309 (rxn45930, EC 2.4.1.53)